Source: MetaCyc pathway diagram

Processes:
1. H2O + linustatin => D-glucopyranose + linamarin
   catalysed by: β-diglucosidase (linustinase subunit I, linustinase subunit II) (inhibited by D-glucono-1,5-lactone)
2. linamarin + H2O => 2-hydroxy-2-methylpropanenitrile + D-glucopyranose
   catalysed by: β-glucosidase (linamarase subunit II, linamarase subunit I) (inhibited by D-glucono-1,5-lactone); linamarase [plant-type cell wall] (inhibited by Hg2+ [plant-type cell wall], D-glucono-1,5-lactone [plant-type cell wall], p-nitrothiophenyl-β-D-glucopyranoside [plant-type cell wall], isopropyl-β-D-thioglucopyranoside [plant-type cell wall], N-bromoacetyl-β-D-glucopyranosylamine [plant-type cell wall]); linamarase (inhibited by ferric chloride, Fe3+); β-glucosidase
3. H2O + linustatin => gentiobiose + 2-hydroxy-2-methylpropanenitrile
   catalysed by: linustatin β-diglucosidase
4. 2-hydroxy-2-methylpropanenitrile => hydrogen cyanide + acetone
   catalysed by: (S)-hydroxynitrile lyase; acetone cyanohydrin lyase (cyanide forming) (needs or is activated by mercuric chloride, p-chloromercuribenzoate)

This is the pathway linustatin bioactivation

Identifier: PWY-7091
